Relations of Homo sapiens DLG5 in Comparative Toxicogenomics Database, through Pathway Commons
This database curates links between chemicals and genes. Its gene-to-gene pairs are inferred by rule, often only because both genes are linked to the same chemical, so the cited papers may not show a direct effect.

DLG5 has its expression controlled by PPARA [PMID 19710929].
DLG5 has its state changed by AQP7 [PMID 11972053, 32406909]; AQP9 [PMID 11972053, 19341753, 32406909]; AS3MT [PMID 28537708, 32406909]; CTSL [PMID 23968587, 32406909]; GSTO1 [PMID 16930657, 32406909]; PNP [PMID 12928150, 19248796, 32406909]; SLCO1B1 [PMID 16479312, 32406909].
DLG5 is affected by 17beta-estradiol [PMID 20660070, 23019147, 31614463]; 17beta-hydroxy-17-methylestra-4,9,11-trien-3-one [PMID 17010196]; Aflatoxin B2 alpha [PMID 30157460]; Arsenic [PMID 25304211]; CGP 52608 [PMID 28238834]; FR900359 [PMID 37730182]; N(alpha)-methyl-L-tryptophan [PMID 31054353]; acrylamide [PMID 28959563, 32763439]; aflatoxin B1 [PMID 30157460]; all-trans-retinoic acid [PMID 33167477]; arsenite(3-) [PMID 32406909]; atrazine [PMID 22378314]; benzo[e]pyrene [PMID 30157460]; butanal [PMID 26079696]; caffeine [PMID 35688186]; cisplatin [PMID 27594783]; copper(II) oxide [PMID 22077320]; coumarin [PMID 35688186]; cyclosporin A [PMID 25562108]; dicrotophos [PMID 28302478]; ethyl methanesulfonate [PMID 23649840]; formaldehyde [PMID 23649840]; genistein [PMID 23019147]; hydrogen peroxide [PMID 18951874]; isotretinoin [PMID 20436886].
DLG5 is affected by medroxyprogesterone acetate [PMID 18497975, 19146866]; methapyrilene [PMID 30157460]; methoxyacetic acid [PMID 15103026]; methyl methanesulfonate [PMID 23649840]; paracetamol [PMID 21420995, 22230336]; pirinixic acid [PMID 19710929]; progesterone [PMID 18497975, 20660070]; promegestone [PMID 15103026]; trichostatin A [PMID 28542535]; valproic acid [PMID 25979313, 29154799].
DLG5 is in a complex with G3BP1; RORA.